NCED1 (9-cis-epoxycarotenoid dioxygenase NCED1, chloroplastic, Q9M6E8), Phaseolus vulgaris
============================================================

Lipid metabolism enzyme curated in SwissLipids (SLP:000001488). Curated reactions: 2.

1. 9-cis-violaxanthin + O2 => 2-cis,4-trans-xanthoxin + (3S,5R,6S)-5,6-epoxy-3-hydroxy-5,6-dihydro-12'-apo-beta-caroten-12'-al (RHEA:16542)
2. O2 + 9'-cis-neoxanthin => (3S,5R,6R)-3,5-dihydroxy-6,7-didehydro-5,6-dihydro-12'-apo-beta-caroten-12'-al + 2-cis,4-trans-xanthoxin (RHEA:19678)